Regulon: NtrC regulon
Organism: Pseudoalteromonas tunicata D2
Source: RegPrecise 3
Regulator type: Transcription factor
Regulation mode: activator (repressor)
Size: 5 genes in 3 operons
Method: comparative genomics reconstruction; positions are relative to the first gene's start codon
Biological process: Nitrogen assimilation
Effector: Phosphorylated NtrB, signal histidine kinase
Regulator family: Fis
Regulator locus tag: PTD2_06399
Regulog: NtrC - Alteromonadales

Regulated operons:
Operon glnK-amtB
  Site: TGCACAAATATGGTGCG at -142 (score 5.6)
  glnK (PTD2_12849): Nitrogen regulatory protein P-II
  amtB (PTD2_12844): Ammonium transporter
Operon glnA
  Site: TGCACCAAATCTGTGCA at -180 (score 5.5)
  glnA (PTD2_06414): Glutamine synthetase type I (EC 6.3.1.2)
Operon ntrB-ntrC
  Site: CGCACTAAAATGGTGCA at -20 (score 5.6)
  ntrB (PTD2_06404): Nitrogen regulation protein NR(II) (EC 2.7.3.-)
  ntrC (PTD2_06399): Nitrogen regulation protein NR(I), Fis family
